NCOA6-NR3C1 complex
Homo sapiens, CORUM

Formation of the NCOA6-NR3C1 (glucocorticoid receptor) complex is ligand-dependent.

Synonyms: NRC-GR complex
Functions: nucleus; positive regulation of DNA-templated transcription; cellular response to glucocorticoid stimulus
Drugs: Using CAT reporter gene experiments in HeLa cells, it was shown that dexamethasone increases the activity of the NCOA6-NR3C1 complex (PMID: 10866662).
Cell line: in vitro
Purification: two hybrid
Reference: PMID 10866662

Subunits (2):
- NCOA6 (nuclear receptor coactivator 6): Nuclear receptor coactivator 6
- NR3C1 (nuclear receptor subfamily 3 group C member 1): Glucocorticoid receptor
